Candidate Homo sapiens genes, from OCR of the figure and alias matching: BCL2L1, CTSB, AKT1, HSP90AA1, TNF, CTSS, ATG10, BAK1, NPC1, ATG7, CLN3, ATG12, SQSTM1, ATG3

Caption: (A) A network pathway showing regulatory interactions among 12 of the 17 genes modulated ≥2-fold upon SIRT6 knockdown was generated using IPA. Pink boundaries indicate involvement of those genes in cancer. Gene-gene interactions are indicated by arrows, solid lines denote robust correlation with partner genes, and dashed lines indicate statistically significant but less frequent correlations. Upregulated genes after SIRT6 knockdown are represented in red color whereas downregulated are shown in green. Uncolored nodes indicate genes not tested in the RT-qPCR array. (B) IPA was further used to explore the functions of SIRT6-modulated genes. The functional annotations leading to inhibition are denoted with blue dotted lines. Findings inconsistent with the state of downstream molecules are represented with the dark yellow dotted lines.
Paper: SIRT6 histone deacetylase functions as a potential oncogene in human melanoma. Liz Mariely Garcia-Peterson, et al. Genes Cancer. 2017 Sep;8(9-10):701-712. PMC5724804, Figure 5
Pathway figure: SIRT6 histone deacetylase functions as a potential oncogene in human melanoma
